PI3K/Akt signaling pathway
Targeted therapy in lymphoma. Patrick B Johnston, et al. J Hematol Oncol. 2010;3:45-45. PMC3003620, F1

The PI3K/Akt signaling pathway. Reprinted with permission from Altman JK, Platanias LC: Exploiting the mammalian target of rapamycin pathway in hematologic malignancies. Curr Opin Hematol. 2008, 15:88-94.

Possible Homo sapiens genes, matched automatically to the figure's text: TSC1, MTOR, RHEB, RPS6
